Regulon: HspR regulon
Organism: Corynebacterium aurimucosum ATCC 700975
Source: RegPrecise 3
Regulator type: Transcription factor
Regulation mode: repressor
Size: 5 genes in 2 operons
Method: comparative genomics reconstruction; positions are relative to the first gene's start codon
Biological process: Heat shock response
Effector: Heat shock
Regulator family: MerR
Regulator locus tag: cauri_2318
Regulog: HspR - Corynebacteriaceae

Regulated operons:
Operon dnaK-grpE-dnaJ-hspR
  Site: TTGAGTCGCGCATTATCAA at -56 (score 4.8)
  dnaK (cauri_2321): Chaperone protein DnaK
  grpE (cauri_2320): Heat shock protein GrpE
  dnaJ (cauri_2319): Chaperone protein DnaJ
  hspR (cauri_2318): Heat shock response transcriptional regulator HspR, MerR family
Operon clpB
  Site: TTGAGTGGAACAGACTCAA at -108 (score 6.9)
  clpB (cauri_2310): ATP-dependent chaperone ClpB
